Organism: Homo sapiens

Subunits
Casein kinase II subunit alpha (CSNK2A1, UniProt P68400), EC 2.7.11.1. Catalytic subunit of a constitutively active serine/threonine-protein kinase complex that phosphorylates a large number of substrates containing acidic residues C-terminal to the phosphorylated serine or threonine. Regulates numerous cellular processes, such as cell cycle progression, apoptosis and transcription, as well as viral infection. May act as a regulatory node which integrates and coordinates numerous signals leading to an appropriate cellular response. During mitosis, functions as a component of the p53/TP53-dependent spindle assembly checkpoint (SAC) that maintains cyclin-B-CDK1 activity and G2 arrest in response to spindle damage. Also required for p53/TP53-mediated apoptosis, phosphorylating 'Ser-392' of p53/TP53 following UV irradiation. Can also negatively regulate apoptosis. Phosphorylates the caspases CASP9 and CASP2 and the apoptotic regulator NOL3. Phosphorylation protects CASP9 from cleavage and activation by CASP8, and inhibits the dimerization of CASP2 and activation of CASP8. Regulates transcription by direct phosphorylation of RNA polymerases I, II, III and IV. Also phosphorylates and regulates numerous transcription factors including NF-kappa-B, STAT1, CREB1, IRF1, IRF2, ATF1, SRF, MAX, JUN, FOS, MYC and MYB. Phosphorylates Hsp90 and its co-chaperones FKBP4 and CDC37, which is essential for chaperone function. Regulates Wnt signaling by phosphorylating CTNNB1 and the transcription factor LEF1. Acts as an ectokinase that phosphorylates several extracellular proteins. During viral infection, phosphorylates various proteins involved in the viral life cycles of EBV, HSV, HBV, HCV, HIV, CMV and HPV. Phosphorylates PML at 'Ser-565' and primes it for ubiquitin-mediated degradation. Plays an important role in the circadian clock function by phosphorylating ARNTL/BMAL1 at 'Ser-90' which is pivotal for its interaction with CLOCK and which controls CLOCK nuclear entry (PubMed:11239457, PubMed:11704824, PubMed:16193064, PubMed:19188443, PubMed:20625391, PubMed:22406621). Phosphorylates CCAR2 at 'Thr-454' in gastric carcinoma tissue (PubMed:24962073).
Casein kinase II subunit alpha' (CSNK2A2, UniProt P19784), EC 2.7.11.1. Casein kinases are operationally defined by their preferential utilization of acidic proteins such as caseins as substrates. The alpha and alpha' chains contain the catalytic site. Participates in Wnt signaling. CK2 phosphorylates 'Ser-392' of p53/TP53 following UV irradiation
Casein kinase 2 beta polypeptide (CSNK2B, UniProt P67870)

Enzyme or complex: Casein kinase II (beta-dimer, alpha, alpha')